MNXR206937: reaction in the MetaNetX namespace

Reaction: Sitagliptin M4 (N-Carbomyl Glucuronide Conjugate) (MNXM1560761) [side 1] + H(+) (MNXM1) [side 1] + ADP (MNXM40333) [side 1] + phosphate (MNXM9) [side 1] = Sitagliptin M4 (N-Carbomyl Glucuronide Conjugate) (MNXM1560761) [side 2] + ATP (MNXM3) [side 1] + H2O (WATER) [side 1]
Mass and charge balanced. Transport between compartments.
Compounds:
- Sitagliptin M4 (N-Carbomyl Glucuronide Conjugate) (MNXM1560761; vmhM:stg_m4), C23H22F6N5O9, charge -1, SMILES O=C([O-])[C@H]1O[C@@H](OC(O)=N[C@@H](CC(=O)N2CCN3C(=NN=C3C(F)(F)F)C2)CC2=CC(F)=C(F)C=C2F)[C@H](O)[C@@H](O)[C@@H]1O
- H(+) (MNXM1; mnx:PROTON), H, charge 1, SMILES [H+]
- ADP (MNXM40333; chebi:456216), C10H12N5O10P2, charge -3, SMILES NC1=NC=NC2=C1N=CN2[C@@H]1O[C@H](COP(=O)([O-])OP(=O)([O-])[O-])[C@@H](O)[C@H]1O
- phosphate (MNXM9; chebi:43474), HO4P, charge -2, SMILES [H]OP(=O)([O-])[O-]
- ATP (MNXM3; chebi:30616), C10H12N5O13P3, charge -4, SMILES NC1=NC=NC2=C1N=CN2[C@@H]1O[C@H](COP(=O)([O-])OP(=O)([O-])OP(=O)([O-])[O-])[C@@H](O)[C@H]1O
- H2O (WATER; mnx:WATER), H2O, charge 0, SMILES [H]O[H]

The same reaction in each source database:
- VMH STG_M4abc: Water [cytosol] + ATP [cytosol] + Sitagliptin M4 (N-Carbomyl Glucuronide Conjugate) [extracellular] => h [cytosol] + ADP [cytosol] + hydrogenphosphate [cytosol] + Sitagliptin M4 (N-Carbomyl Glucuronide Conjugate) [cytosol]
